Pathway figure: Opposing effects of anthrolysin, LF and EF on host cell apoptosis
Paper: Anthrax prophylaxis: recent advances and future directions. E. Diane Williamson, et al. Front Microbiol. 2015;6:1009. PMC4585224, F2
Automatic matches of the figure's words to Homo sapiens gene names (unchecked): TLR4, MAP2K7, MAP2K1, MAP2K2, TRIM69, TICAM1, PRKAR1A, PRKAR1B, PRKAR2A, PRKAR2B, PRKACA, PRKACB, PRKACG, CREB1, CREB3, CREB5, CREB3L1, CREB3L2, CREB3L3, CREB3L4, CREM, ATF1, ATF2, EIF2AK2

Caption: Opposing effects of anthrolysin, LF and EF on host cell apoptosis. Anthrolysin secreted by B. anthracis binds surface TLR4 receptors with downstream signaling through either TRIF and PKR to promote apoptosis, or through MEK to inhibit apoptosis; the latter inhibitory effect is opposed by LF cleaving MEK, thus promoting apoptosis. EF signals through the PKA and CREB pathway which has benefit in delaying apoptosis until the phagocytic host cell reaches the lymph node, an optimal niche for germination with further toxin release. Glossary: PKR, protein kinase regulated by RNA; PKA protein kinase A; CREB, cAMP response-element-binding protein; TRIF, TIR-domain-containing adapter-inducing interferon-β.
